Text mining of the figure suggests these Homo sapiens genes: GAL3ST1, GAL, CER1, B4GALT5, ST3GAL5, GBGT1, A4GALT, B3GNT5, ST8SIA1, ST8SIA5, B4GALNT1, ST3GAL1, B3GALT5, ST3GAL2, FUT1, ST6GALNAC4
Text mining of the figure suggests these Mus musculus genes: Gal3st1, Gal, B4galt5, St3gal5, Gbgt1, A4galt, B3gnt5, St8sia1, St8sia5, B4galnt1, St3gal1, B3galt5, St3gal2, Fut1, St6galnac4

Caption: GSL biosynthesis pathways. Left panel: ceramide (Cer) can be acylated (acyl-Cer), phosphorylated (Cer-1-phosphate), or conveyed to the TGN for the synthesis of sphingomyelin (SM). Alternatively, Cer is glycosylated for the synthesis of the GSL precursors, glucosylceramide (GlcCer) or galactosylceramide (GalCer) along the secretory pathway. GalCer is then processed for the production of sulfatides. Right panel: GlcCer is galactosylated to lactosylceramide (LacCer), which serves as a common precursor for the different GSL series: globo (red), ganglio (green), asialo (blue) and lacto (purple). Glycosphingolipid-synthetizing enzymes catalyzing the major synthetic reactions are shown in dark orange. Reproduced with permission from The Journal of Cell Science, Ref. [].
Paper: The Cellular and Chemical Biology of Endocytic Trafficking and Intracellular Delivery—The GL–Lect Hypothesis. Ludger Johannes. Molecules. 2021 Jun;26(11):3299. PMC8198588, F2
Pathway figure: Cellular and Chemical Biology of Endocytic Trafficking and Intracellular Delivery—The GL–Lect Hypothesis
